Pathway: L-methionine biosynthesis via salvage pathway
Organism: Arabidopsis thaliana (Mouse-ear cress)

Class: Amino-acid biosynthesis

Sub-pathway: S-methyl-5-thio-alpha-D-ribose 1-phosphate from S-methyl-5'-thioadenosine (hydrolase route)
Step 1 of 2: 5'-methylthioadenosine nucleosidase, gene MTN1 (At4g38800), UniProt Q9T0I8, EC 3.2.2.16
  S-methyl-5'-thioadenosine + H2O => 5-(methylsulfanyl)-D-ribose + adenine [RHEA:13617] PMID:18342331, PMID:19249293
  Regulation: Inhibited by CBL3 in a calcium-dependent manner (PubMed:18945934). Inhibited by 5'-methylthiotubercidin (MTT) and by formycin A (FMA) (PubMed:18342331).
Step 1 of 2: 5'-methylthioadenosine/S-adenosylhomocysteine nucleosidase, gene MTN2 (At4g34840), UniProt Q7XA67, EC 3.2.2.9
  S-methyl-5'-thioadenosine + H2O => 5-(methylsulfanyl)-D-ribose + adenine [RHEA:13617] PMID:18342331, PMID:19249293
  S-adenosyl-L-homocysteine + H2O => S-(5-deoxy-D-ribos-5-yl)-L-homocysteine + adenine [RHEA:17805] PMID:18342331, PMID:19249293
  5'-deoxyadenosine + H2O => 5-deoxy-D-ribose + adenine [RHEA:29859] PMID:18342331, PMID:19249293
Step 2 of 2: Methylthioribose kinase, gene MTK (At1g49820), UniProt Q9C6D2, EC 2.7.1.100
  5-(methylsulfanyl)-D-ribose + ATP = 5-(methylsulfanyl)-alpha-D-ribose 1-phosphate + ADP + H(+) [RHEA:22312] PMID:17961230
  Function: Catalyzes the phosphorylation of methylthioribose into methylthioribose-1-phosphate in the methionine cycle. Contributes to the maintenance of AdoMet homeostasis and is required to sustain high rates of ethylene synthesis.
  Evidence for the pathway: experimental (PMID:17961230)

Sub-pathway: L-methionine from S-methyl-5-thio-alpha-D-ribose 1-phosphate
Step 1 of 6: Methylthioribose-1-phosphate isomerase, gene At2g05830, UniProt Q9ZUG4, EC 5.3.1.23
  5-(methylsulfanyl)-alpha-D-ribose 1-phosphate = 5-(methylsulfanyl)-D-ribulose 1-phosphate [RHEA:19989]
  Location: Cytoplasm. Nucleus
  Evidence for the pathway: by sequence model
Step 2 of 6: Probable bifunctional methylthioribulose-1-phosphate dehydratase/enolase-phosphatase E1, gene At5g53850, UniProt Q9FN41, EC 4.2.1.109, 3.1.3.77
  5-(methylsulfanyl)-D-ribulose 1-phosphate = 5-methylsulfanyl-2,3-dioxopentyl phosphate + H2O [RHEA:15549]
  5-methylsulfanyl-2,3-dioxopentyl phosphate + H2O = 1,2-dihydroxy-5-(methylsulfanyl)pent-1-en-3-one + phosphate [RHEA:21700]
  Cofactors: Zn(2+), Mg(2+)
  Evidence for the pathway: by sequence model
Step 3 of 6: Probable bifunctional methylthioribulose-1-phosphate dehydratase/enolase-phosphatase E1, gene At5g53850, UniProt Q9FN41, EC 4.2.1.109, 3.1.3.77
  5-(methylsulfanyl)-D-ribulose 1-phosphate = 5-methylsulfanyl-2,3-dioxopentyl phosphate + H2O [RHEA:15549]
  5-methylsulfanyl-2,3-dioxopentyl phosphate + H2O = 1,2-dihydroxy-5-(methylsulfanyl)pent-1-en-3-one + phosphate [RHEA:21700]
  Cofactors: Zn(2+), Mg(2+)
  Evidence for the pathway: by sequence model
Step 4 of 6: Probable bifunctional methylthioribulose-1-phosphate dehydratase/enolase-phosphatase E1, gene At5g53850, UniProt Q9FN41, EC 4.2.1.109, 3.1.3.77
  5-(methylsulfanyl)-D-ribulose 1-phosphate = 5-methylsulfanyl-2,3-dioxopentyl phosphate + H2O [RHEA:15549]
  5-methylsulfanyl-2,3-dioxopentyl phosphate + H2O = 1,2-dihydroxy-5-(methylsulfanyl)pent-1-en-3-one + phosphate [RHEA:21700]
  Cofactors: Zn(2+), Mg(2+)
  Evidence for the pathway: by sequence model
Step 5 of 6: Acireductone dioxygenase 1, gene ARD1 (At2g26400), UniProt O48707, EC 1.13.11.54, 1.13.11.53
  1,2-dihydroxy-5-(methylsulfanyl)pent-1-en-3-one + O2 = 4-methylsulfanyl-2-oxobutanoate + formate + 2 H(+) [RHEA:24504]
  1,2-dihydroxy-5-(methylsulfanyl)pent-1-en-3-one + O2 = 3-(methylsulfanyl)propanoate + CO + formate + 2 H(+) [RHEA:14161]
  Cofactors: Fe(2+), Ni(2+)
  Location: Cytoplasm. Nucleus
  Function: Catalyzes 2 different reactions between oxygen and the acireductone 1,2-dihydroxy-3-keto-5-methylthiopentene (DHK-MTPene) depending upon the metal bound in the active site. Fe-containing acireductone dioxygenase (Fe-ARD) produces formate and 2-keto-4-methylthiobutyrate (KMTB), the alpha-ketoacid precursor of methionine in the methionine recycle pathway. Ni-containing acireductone dioxygenase (Ni-ARD) produces methylthiopropionate, carbon monoxide and formate, and does not lie on the methionine recycle pathway.
  Evidence for the pathway: by sequence model
Step 5 of 6: Acireductone dioxygenase 2, gene ARD2 (At4g14716), UniProt Q8GXE2, EC 1.13.11.54, 1.13.11.53
  1,2-dihydroxy-5-(methylsulfanyl)pent-1-en-3-one + O2 = 4-methylsulfanyl-2-oxobutanoate + formate + 2 H(+) [RHEA:24504]
  1,2-dihydroxy-5-(methylsulfanyl)pent-1-en-3-one + O2 = 3-(methylsulfanyl)propanoate + CO + formate + 2 H(+) [RHEA:14161]
  Cofactors: Fe(2+), Ni(2+)
  Location: Cytoplasm. Nucleus
  Function: Catalyzes 2 different reactions between oxygen and the acireductone 1,2-dihydroxy-3-keto-5-methylthiopentene (DHK-MTPene) depending upon the metal bound in the active site. Fe-containing acireductone dioxygenase (Fe-ARD) produces formate and 2-keto-4-methylthiobutyrate (KMTB), the alpha-ketoacid precursor of methionine in the methionine recycle pathway. Ni-containing acireductone dioxygenase (Ni-ARD) produces methylthiopropionate, carbon monoxide and formate, and does not lie on the methionine recycle pathway.
  Evidence for the pathway: by sequence model
Step 5 of 6: Acireductone dioxygenase 3, gene ARD3 (At4g14710), UniProt Q8W108, EC 1.13.11.54, 1.13.11.53
  1,2-dihydroxy-5-(methylsulfanyl)pent-1-en-3-one + O2 = 4-methylsulfanyl-2-oxobutanoate + formate + 2 H(+) [RHEA:24504]
  1,2-dihydroxy-5-(methylsulfanyl)pent-1-en-3-one + O2 = 3-(methylsulfanyl)propanoate + CO + formate + 2 H(+) [RHEA:14161]
  Cofactors: Fe(2+), Ni(2+)
  Location: Cytoplasm. Nucleus
  Evidence for the pathway: by sequence model
Step 5 of 6: Acireductone dioxygenase 4, gene ARD4 (At5g43850), UniProt Q8H185, EC 1.13.11.54, 1.13.11.53
  1,2-dihydroxy-5-(methylsulfanyl)pent-1-en-3-one + O2 = 4-methylsulfanyl-2-oxobutanoate + formate + 2 H(+) [RHEA:24504]
  1,2-dihydroxy-5-(methylsulfanyl)pent-1-en-3-one + O2 = 3-(methylsulfanyl)propanoate + CO + formate + 2 H(+) [RHEA:14161]
  Cofactors: Fe(2+), Ni(2+)
  Location: Cytoplasm. Nucleus
  Function: Catalyzes 2 different reactions between oxygen and the acireductone 1,2-dihydroxy-3-keto-5-methylthiopentene (DHK-MTPene) depending upon the metal bound in the active site. Fe-containing acireductone dioxygenase (Fe-ARD) produces formate and 2-keto-4-methylthiobutyrate (KMTB), the alpha-ketoacid precursor of methionine in the methionine recycle pathway. Ni-containing acireductone dioxygenase (Ni-ARD) produces methylthiopropionate, carbon monoxide and formate, and does not lie on the methionine recycle pathway.
  Evidence for the pathway: by sequence model
